Organism: Escherichia coli (strain K12)

Sub-pathway: heme O from protoheme
Step 1 of 1: Protoheme IX farnesyltransferase, gene cyoE (b0428), UniProt P0AEA5, EC 2.5.1.141
  heme b + (2E,6E)-farnesyl diphosphate + H2O = Fe(II)-heme o + diphosphate [RHEA:28070] PMID:8253713
  Location: Cell inner membrane; Multi-pass membrane protein
  Function: Converts heme B (protoheme IX) to heme O by substitution of the vinyl group on carbon 2 of heme B porphyrin ring with a hydroxyethyl farnesyl side group.

Pathway: heme O biosynthesis (porphyrin-containing compound metabolism) in Escherichia coli (strain K12).
